XMP biosynthesis via salvage pathway in Pseudomonas aeruginosa (strain LESB58)

Class: Purine metabolism

Sub-pathway: XMP from xanthine
Step 1 of 1: Xanthine phosphoribosyltransferase, gene xpt (PLES_56931), UniProt B7V5I9, EC 2.4.2.22
  XMP + diphosphate = xanthine + 5-phospho-alpha-D-ribose 1-diphosphate [RHEA:10800]
  Location: Cytoplasm
  Function: Converts the preformed base xanthine, a product of nucleic acid breakdown, to xanthosine 5'-monophosphate (XMP), so it can be reused for RNA or DNA synthesis.
  Evidence for the pathway: by sequence model
